Pentose phosphate pathway in Escherichia coli O139:H28 (strain E24377A / ETEC)

Class: Carbohydrate degradation

Sub-pathway: D-ribose 5-phosphate from D-ribulose 5-phosphate (non-oxidative stage)
Step 1 of 1: Ribose-5-phosphate isomerase A, gene rpiA (EcE24377A_3241), UniProt A7ZR23, EC 5.3.1.6
  aldehydo-D-ribose 5-phosphate = D-ribulose 5-phosphate [RHEA:14657]
  Evidence for the pathway: by sequence model

Sub-pathway: D-ribulose 5-phosphate from D-glucose 6-phosphate (oxidative stage)
Step 2 of 3: 6-phosphogluconolactonase, gene pgl (EcE24377A_0794), UniProt A7ZJE2, EC 3.1.1.31
  6-phospho-D-glucono-1,5-lactone + H2O = 6-phospho-D-gluconate + H(+) [RHEA:12556]
  Function: Catalyzes the hydrolysis of 6-phosphogluconolactone to 6-phosphogluconate.
  Evidence for the pathway: by sequence model
